MNXR142061: hydrogenobyrinic acid a,c-diamide synthase (glutamine-hydrolyzing)

Reaction: Hydrogenobyrinate diamide + 2 phosphate = Hydrogenobyrinate + 2 L-glutamine + 2 ATP + 2 H2O
Not balanced or not checked.
EC numbers: 6.3.5.9 (hydrogenobyrinic acid a,c-diamide synthase (glutamine-hydrolyzing))

The same reaction in each source database:
- ModelSEED rxn03539: 2 H2O + 2 ATP + 2 L-Glutamine + Hydrogenobyrinate = 2 Phosphate + Hydrogenobyrinate diamide
